Text mining of the figure suggests these Homo sapiens genes: SLC46A1, CCL21, CADM1, SLC19A2

Caption: Common mechanisms underlying megaloblastic anemia and drug-induced megaloblastic anemia. Major causes of megaloblastic anemia (MA) include deficiencies of vitamin B12 and folic acid due to inadequate dietary intake or malabsorption. MA due to drug exposure is also known as drug-induced megaloblastic anemia (DIMA). DIMA can be caused by a variety of drugs that inhibit DNA synthesis at different points of the DNA synthesis pathway. a Drugs can cause MA by reducing cellular availability of vitamin B12 or folic acid through reduced absorption, plasma transport, or delivery of folate or vitamin B12 or physical destruction of the vitamins (mechanisms #1 and #2). b Additional mechanisms of DIMA include inhibition of key enzymes such as dihydrofolate reductase resulting in tetrahydrofolate deficiency (mechanism #3) and drugs acting as purine and pyrimidine antagonists or analogs, including chemotherapies (5-fluorouracil), immune antagonists (e.g., leflunomide), and antiviral agents (mechanism #4). Interestingly, some drugs cause MA through an unknown mechanism. We propose an unknown mechanism of DIMA may involve inhibition of SLC19A2 in hematopoietic cells (mechanism #5)
Paper: The Effects of Genetic Mutations and Drugs on the Activity of the Thiamine Transporter, SLC19A2. Osatohanmwen J. Enogieru, et al. AAPS J. 2021 Mar;23(2):35. PMC7921063, Fig. 1
Pathway figure: Common mechanisms underlying megaloblastic anemia and drug-induced megaloblastic anemia
